Reaction: glutathione disulfide [side 1] + H(+) [side 2] + ADP [side 2] + phosphate [side 2] = glutathione disulfide [side 2] + ATP [side 2] + H2O [side 2]
Mass and charge balanced. Transport between compartments.

The same reaction in each source database:
- BiGG: ADP C10H12N5O10P2 [cytosol] + H+ [cytosol] + Phosphate [cytosol] + Oxidized glutathione [extracellular] = ATP C10H12N5O13P3 [cytosol] + Oxidized glutathione [cytosol] + H2O H2O [cytosol]
- VMH: Water [cytosol] + ATP [cytosol] + Oxidized glutathione [cytosol] => h [cytosol] + ADP [cytosol] + hydrogenphosphate [cytosol] + Oxidized glutathione [extracellular]

Names: Oxidized glutathione irreversible active transport (rbc)

Source identifiers: BiGG GTHOXti2, VMH GTHOXti2
MetaNetX MNXR100444
